Reaction: L-Cysteine + L-Homocysteine <-> Hydrogen sulfide + L-Cystathionine (SABIO-RK)

Homo sapiens: cystathionine beta-synthase (EC 4.2.1.22), CBS (P35520). Source: Production of the Neuromodulator H2S by Cystathionine beta-Synthase via the Condensation of Cysteine and Homocysteine (PMID 15520012).
  - L-Cysteine + L-Homocysteine => L-Cystathionine + Hydrogen sulfide; recombinant; pH 8.6, 37 °C; kcat/Km(L-Cysteine) 720 M^-1 s^-1, concentration(L-Cysteine) 0 to 0.04 M, concentration(L-Homocysteine) 0.01 M, Vmax 7.255e-05 ± 1.138e-05 mol s^-1 g^-1, Km(L-Cysteine) 0.00611 ± 0.00285 M, kcat 4.39 s^-1
Homo sapiens: cystathionine gamma-lyase (EC 4.4.1.1), CTH (P32929). Source: H2S biogenesis by human cystathionine gamma-lyase leads to the novel sulfur metabolites lanthionine and homolanthionine and is responsive to the grade of hyperhomocysteinemia (PMID 19261609).
  - L-Cysteine + L-Homocysteine => L-Cystathionine + Hydrogen sulfide; recombinant; pH 7.4, 37 °C; Km(L-Homocysteine) 0.012 ± 0.0054 M, Hill coefficient(L-Homocysteine) 1.6 ± 0.7, Vmax 3.333e-06 ± 5e-07 mol s^-1 g^-1, kcat 0.15 s^-1, kcat/Km(L-Homocysteine) 12 M^-1 s^-1